Data on one enzyme class from the literature (BRENDA) (part 2 of 2)

Expression:
- up-regulated (CRD1 levels are 7- to 10-fold greater in stationary than in logarithmic growth phase. Expression is somewhat elevated during growth in glycerol/ethanol versus glucose media. CRD1 expression is controlled by factors affecting mitochondrial development, but not by the phospholipid precursors inositol and choline); Saccharomyces cerevisiae [Jiang 1999]

Localisation:
- membrane (septal membrane); Bacillus subtilis [Kusaka 2016]
- mitochondrial membrane; Chlamydomonas reinhardtii [Hung 2016]
- mitochondrion; Saccharomyces cerevisiae, Rattus norvegicus, Arabidopsis thaliana, Homo sapiens, Developayella elegans, Caenorhabditis elegans, Trypanosoma brucei [Tamai 1990, Hostetler 1991, Nowicki 2005, Lu 2006, Schlame 1995, Noguchi 2016, Serricchio 2018, Matsumura 2018, Gottier 2017]
- mitochondrion (mitochondrial membrane); Rattus norvegicus [Schlame 1991]

Source tissue:
- brain (very low); Homo sapiens [Lu 2006]
- brown adipose tissue; Mus musculus, Homo sapiens [Sustarsic 2018]
- heart (highly expressed); Homo sapiens [Lu 2006]
- HeLa cell; Homo sapiens [Matsumura 2018]
- kidney (moderate level); Homo sapiens [Lu 2006]
- liver; Rattus norvegicus [Hostetler 1991, Schlame 1991, Schlame 1995]
- liver (highly expressed); Homo sapiens [Lu 2006]
- lung (very low); Homo sapiens [Lu 2006]
- pancreas (moderate level); Homo sapiens [Lu 2006]
- placenta (moderate level); Homo sapiens [Lu 2006]
- skeletal muscle (highly expressed); Homo sapiens [Lu 2006]
- white adipose tissue; Mus musculus, Homo sapiens [Sustarsic 2018]

Post-translational modification:
- proteolytic modification (the preprotein expressed in yeast can be imported into mitochondria and processed to a catalytically active protein); Arabidopsis thaliana [Nowicki 2005]

Variants:
- ClsA derivatives with deletions starting from the COOH-terminus (Leu482) no longer localize to the septum if the deletion passes the Ile residue at position 448. Amphipathic helices formed by Ile436-Leu450 and Leu466-Leu478, are responsible for septal localization. Deletion of the C-terminal 34, 7 or 10 residues abolishes cardiolipin synthesis; Bacillus subtilis [Kusaka 2016]
- L482Delta (deletion of the last residue, abolishes cardiolipin synthesis); Bacillus subtilis [Kusaka 2016]

Subunits:
- x * 28000, the functional enzyme is a large complex, the 28000 Da protein forms an oligomeric complex whose biogenesis and/or activity is influenced by the assembly of cytochrome oxidase, SDS-PAGE; Saccharomyces cerevisiae [Zhao 1998]
- x * 32000, SDS-PAGE; Homo sapiens [Lu 2006, Serricchio 2018]
- monomer (1 * 50000, SDS-PAGE); Rattus norvegicus [Schlame 1991]

Molecular weight:
- 240000 Da (radiation inactivation analysis); Saccharomyces cerevisiae [Zhao 1998]
- 28000 Da (x * 28000, the functional enzyme is a large complex, the 28000 Da protein forms an oligomeric complex whose biogenesis and/or activity is influenced by the assembly of cytochrome oxidase, SDS-PAGE); Saccharomyces cerevisiae [Zhao 1998]
- 32000 Da (x * 32000, SDS-PAGE); Homo sapiens [Lu 2006]
- 50000 Da (1 * 50000, SDS-PAGE); Rattus norvegicus [Schlame 1991]
- 60000 Da (gel filtration); Rattus norvegicus [Schlame 1991]
- 70000 Da (gel filtration); Saccharomyces cerevisiae [Zhao 1998]
- 700000-800000 Da (PAGE); Homo sapiens [Serricchio 2018]

pH optimum:
- 7.4 (assay at); Homo sapiens [Houtkooper 2006, Kiebish 2012]
- 7.5; Streptomyces coelicolor [Sandoval-Calderon 2009]
- 8; Rattus norvegicus [Schlame 1991]
- 8.8 (assay at); Arabidopsis thaliana [Nowicki 2005]
- 9; Saccharomyces cerevisiae, Arabidopsis thaliana [Tamai 1990, Nowicki 2005]
- 9 (assay at); Rattus norvegicus, Saccharomyces cerevisiae [Schlame 1995]

pH range:
- 6.5-8.5 (pH 6.5: aboput 40% of maximal activity, pH 8.5: about 60%& of maximal activity); Streptomyces coelicolor [Sandoval-Calderon 2009]
- 7.2-8.9 (pH 7.2: about 40% of maximal activity, pH 8.9: about 75% of maximal activity); Rattus norvegicus [Schlame 1991]
- 7.5-10 (pH 7.5: about 45% of maximal activity, pH 10.0: about 85% of maximal activity); Saccharomyces cerevisiae [Tamai 1990]

Temperature optimum:
- 30 °C (assay at); Arabidopsis thaliana [Nowicki 2005]
- 37 °C (assay at); Homo sapiens, Rattus norvegicus, Saccharomyces cerevisiae [Houtkooper 2006, Schlame 1995]
- 45 °C; Saccharomyces cerevisiae [Tamai 1990]

Temperature range:
- 35-65 °C (35°C: about 45% of maximal activity, 65°C: about 40% of maximal activity); Saccharomyces cerevisiae [Tamai 1990]

pI:
- 4-5 (isoelectric point); Rattus norvegicus [Schlame 1991]

Thermal stability:
- 55 °C (20 min, stable up to); Saccharomyces cerevisiae [Tamai 1990]

Stability:
- after CDP-diacylglycerol affinity chromatography the enzyme is very unstable to freeze-thaw cycles; Saccharomyces cerevisiae [Zhao 1998]

Storage:
- -80°C, stable for a few days, after CDP-diacylglycerol affinity chromatography; Saccharomyces cerevisiae [Zhao 1998]

Cloning:
- CLS_cap, DNA and amino acid sequence determination and analysis, phylogenetic analysis, overview; Wobblia lunata, Cafeteria roenbergensis, Developayella elegans [Noguchi 2016]
- CLS_pld, phylogenetic analysis, overview; Cafeteria sp. [Noguchi 2016]
- expression in reticulocyte lysates or insect cells; Homo sapiens [Lu 2006]
- expression of Sco1389 in a cardiolipin-deficient Rhizobium etli mutant; Streptomyces coelicolor [Sandoval-Calderon 2009]
- gene CrCLS1, DNA and amino acid sequence determination and analysis, sequence comparisons, quantitative RT-PCR expression analysis, the gene cannot perform functional complementation of pgsA, a PGPS mutant of Synechocystis sp. PCC6803, but of DELTAcrd1, a CLS mutant of Saccharomyces cerevisiae; Chlamydomonas reinhardtii [Hung 2016]
- generation of transgenic mice selectively expressing human cardiolipin synthase 1 in cardiomyocytes; Homo sapiens [Kiebish 2012]
- overexpression in Escherichia coli; Arabidopsis thaliana [Nowicki 2005]

Purification:
- partial; Rattus norvegicus, Saccharomyces cerevisiae [Schlame 1995]

Application:
- medicine (cardiolipin synthase as a therapeutic target to attenuate mitochondrial dysfunction in diabetic myocardium); Homo sapiens [Kiebish 2012]
- medicine (expression of Crls1 mRNA is significantly reduced in subcutaneous fat from diabetic subjects. The Crls1 mRNA levels in human subcutaneous white adipose tissue negatively correlate with HOMA2 measures of insulin resistance and positively correlate with HOMA2 measures of insulin sensitivity. Increased CRLS1 expression in human white adipocytes stimulates UCP1 expression and increases inducible uncoupled respiration); Homo sapiens [Sustarsic 2018]
- medicine CRLS1 expression is significantly downregulated in genetically obese and diet-induced mice models; Mus musculus [Tu 2020]

Enzyme: EC 2.7.8.41: cardiolipin synthase (CMP-forming).
Names used:
- At4g04870; Arabidopsis thaliana [Nowicki 2005]
- C20orf155; Homo sapiens [Houtkooper 2006]
- cardiolipin synthase; Chlamydomonas reinhardtii, Wobblia lunata, Cafeteria roenbergensis, Developayella elegans, Cafeteria sp. [Hung 2016, Noguchi 2016]
- cardiolipin synthase 1; Homo sapiens [Kiebish 2012]
- CHLREDRAFT_177689; Chlamydomonas reinhardtii [Hung 2016]
- CL synthase; Rattus norvegicus, Saccharomyces cerevisiae, Wobblia lunata, Cafeteria roenbergensis, Developayella elegans, Cafeteria sp. [Schlame 1991, Zhao 1998, Jiang 1999, Noguchi 2016]
- CLS; Chlamydomonas reinhardtii, Trypanosoma brucei [Hung 2016, Gottier 2017]
- CLS 1; Homo sapiens [Kiebish 2012]
- CLS1; Saccharomyces cerevisiae, Homo sapiens [Tamai 1990, Serricchio 2018]
- Cls1p; Saccharomyces cerevisiae [Tuller 1998]
- CLS_cap; Wobblia lunata, Cafeteria roenbergensis, Developayella elegans, Cafeteria sp. [Noguchi 2016]
- clsA; Streptomyces coelicolor, Bacillus subtilis [Jyothikumar 2012, Kusaka 2016]
- CrCLS1; Chlamydomonas reinhardtii [Hung 2016]
- CRD1; Saccharomyces cerevisiae [Tamai 1990, Jiang 1999, Gottier 2017]
- Cre13.g604700 (locus name); Chlamydomonas reinhardtii [Hung 2016]
- Crls1; Homo sapiens, Mus musculus, Caenorhabditis elegans [Serricchio 2018, Sustarsic 2018, Matsumura 2018, Tu 2020]
- hCLS1; Homo sapiens [Lu 2006]
- phosphatidylglycerophosphate synthase-like protein (UniProt); Chlamydomonas reinhardtii [Hung 2016]
- Sco1389; Streptomyces coelicolor [Sandoval-Calderon 2009, Jyothikumar 2012]
- YDL142c; Saccharomyces cerevisiae [Tuller 1998]

References:
[Tamai 1990] Tamai, K.T.; Greenberg, M.L. Biochemical characterization and regulation of cardiolipin synthase in Saccharomyces cerevisiae (1990), Biochim. Biophys. Acta, 1046, 214-222.
[Hostetler 1991] Hostetler, K.Y. Effect of thyroxine on the activity of mitochondrial cardiolipin synthase in rat liver (1991), Biochim. Biophys. Acta, 1086, 139-140.
[Tuller 1998] Tuller, G.; Hrastnik, C.; Achleitner, G.; Schiefthaler, U.; Klein, F.; Daum, G. YDL142c encodes cardiolipin synthase (Cls1p) and is non-essential for aerobic growth of Saccharomyces cerevisiae (1998), FEBS Lett., 421, 15-18.
[Nowicki 2005] Nowicki, M.; Müller, F.; Frentzen, M. Cardiolipin synthase of Arabidopsis thaliana (2005), FEBS Lett., 579, 2161-2165.
[Houtkooper 2006] Houtkooper, R.H.; Akbari, H.; van Lenthe, H.; Kulik, W.; Wanders, R.J.; Frentzen, M.; Vaz, F.M. Identification and characterization of human cardiolipin synthase (2006), FEBS Lett., 580, 3059-3064.
[Schlame 1991] Schlame, M.; Hostetler, K.Y. Solubilization, purification, and characterization of cardiolipin synthase from rat liver mitochondria. Demonstration of its phospholipid requirement (1991), J. Biol. Chem., 266, 22398-22403.
[Zhao 1998] Zhao, M.; Schlame, M.; Rua, D.; Greenberg, M.L. Cardiolipin synthase is associated with a large complex in yeast mitochondria (1998), J. Biol. Chem., 273, 2402-2408.
[Sandoval-Calderon 2009] Sandoval-Calderon, M.; Geiger, O.; Guan, Z.; Barona-Gomez. F.; Sohlenkamp, C. A eukaryote-like cardiolipin synthase is present in Streptomyces coelicolor and in most actinobacteria (2009), J. Biol. Chem., 284, 17383-17390.
[Kiebish 2012] Kiebish, M.A.; Yang, K.; Sims, H.F.; Jenkins, C.M.; Liu, X.; Mancuso, D.J.; Zhao, Z.; Guan, S.; Abendschein, D.R.; Han, X.; Gross, R.W. Myocardial regulation of lipidomic flux by cardiolipin synthase: setting the beat for bioenergetic efficiency (2012), J. Biol. Chem., 287, 25086-25097.
[Lu 2006] Lu, B.; Xu, F.Y.; Jiang, Y.J.; Choy, P.C.; Hatch, G.M.; Grunfeld, C.; Feingold, K.R. Cloning and characterization of a cDNA encoding human cardiolipin synthase (hCLS1) (2006), J. Lipid Res., 47, 1140-1145.
[Schlame 1995] Schlame, M.; Zhao, M.; Rua, D.; Haldar, D.; Greenberg, M.L. Kinetic analysis of cardiolipin synthase: a membrane enzyme with two glycerophospholipid substrates (1995), Lipids, 30, 633-640.
[Jiang 1999] Jiang, F.; Gu, Z.; Granger, J.M.; Greenberg, M.L. Cardiolipin synthase expression is essential for growth at elevated temperature and is regulated by factors affecting mitochondrial development (1999), Mol. Microbiol., 31, 373-379.
[Jyothikumar 2012] Jyothikumar, V.; Klanbut, K.; Tiong, J.; Roxburgh, J.S.; Hunter, I.S.; Smith, T.K., Herron, P.R. Cardiolipin synthase is required for Streptomyces coelicolor morphogenesis (2012), Mol. Microbiol., 84, 181-197.
[Hung 2016] Hung, C.; Kobayashi, K.; Wada, H.; Nakamura, Y. Functional specificity of cardiolipin synthase revealed by the identification of a cardiolipin synthase CrCLS1 in Chlamydomonas reinhardtii (2016), Front. Microbiol., 6, 1542.
[Noguchi 2016] Noguchi, F.; Tanifuji, G.; Brown, M.; Fujikura, K.; Takishita, K. Complex evolution of two types of cardiolipin synthase in the eukaryotic lineage stramenopiles (2016), Mol. Phylogenet. Evol., 101, 133-141.
[Serricchio 2018] Serricchio, M.; Vissa, A.; Kim, P.; Yip, C.; McQuibban, G. Cardiolipin synthesizing enzymes form a complex that interacts with cardiolipin-dependent membrane organizing proteins (2018), Biochim. Biophys. Acta, 1863, 447-457 .
[Sustarsic 2018] Sustarsic, E.; Ma, T.; Lynes, M.; Larsen, M.; Karavaeva, I.; Havelund, J.; Nielsen, C.; Jedrychowski, M.; Moreno-Torres, M.; Lundh, M.; Plucinska, K.; Jespersen, N.; Grevengoed, T.; Kramar, B.; Peics, J.; Hansen, J.; Shamsi, F.; Forss, I.; Neess, D. Cardiolipin synthesis in brown and beige fat mitochondria is essential for systemic energy homeostasis (2018), Cell Metab., 28, 159-174.e11 .
[Matsumura 2018] Matsumura, A.; Higuchi, J.; Watanabe, Y.; Kato, M.; Aoki, K.; Akabane, S.; Endo, T.; Oka, T. Inactivation of cardiolipin synthase triggers changes in mitochondrial morphology (2018), FEBS Lett., 592, 209-218 .
[Tu 2020] Tu, C.; Xiong, H.; Hu, Y.; Wang, W.; Mei, G.; Wang, H.; Li, Y.; Zhou, Z.; Meng, F.; Zhang, P.; Mei, Z. Cardiolipin synthase 1 ameliorates NASH through activating transcription factor 3 transcriptional inactivation (2020), Hepatology, 72, 1949-1967 .
[Gottier 2017] Gottier, P.; Serricchio, M.; Vitale, R.; Corcelli, A.; Buetikofer, P. Cross-species complementation of bacterial- and eukaryotic-type cardiolipin synthases (2017), Microb. Cell, 4, 376-383 .
[Kusaka 2016] Kusaka, J.; Shuto, S.; Imai, Y.; Ishikawa, K.; Saito, T.; Natori, K.; Matsuoka, S.; Hara, H.; Matsumoto, K. Septal localization by membrane targeting sequences and a conserved sequence essential for activity at the COOH-terminus of Bacillus subtilis cardiolipin synthase (2016), Res. Microbiol., 167, 202-214 .